A human gene variant entry

Variations:
- amplification; ClinVar: 144406 57042; dbVar: nsv491973 nsv529270

Networks:
- Cell cycle (cancer) (nt06230)
- Gastric cancer (nt06261)

Diseases:
- Gastric cancer (H00018)

Name of this variant: CCNE amplification
KEGG variant 898v1, Homo sapiens
Type: 
Gene: CCNE1  cyclin E1

References:
- Tan P and Yeoh KG. Genetics and Molecular Pathogenesis of Gastric Adenocarcinoma. Gastroenterology 149:1153-1162.e3 (2015) doi:10.1053/j.gastro.2015.05.059
- Panani AD. Cytogenetic and molecular aspects of gastric cancer: clinical implications. Cancer Lett 266:99-115 (2008) doi:10.1016/j.canlet.2008.02.053
- Akama Y et al. Frequent amplification of the cyclin E gene in human gastric carcinomas. Jpn J Cancer Res 86:617-21 (1995) PMID:7559076
